ALF1 (SGD:S000005092)
Organism: Saccharomyces cerevisiae S288C
Type: Gene Ontology causal activity model

Annotated activities:
- ALF1 has alpha-tubulin binding; input TUB1 [PMID 9885248]
- ALF1 has microtubule binding [PMID 9885248]
- ALF1 acts in protein folding [PMID 9885248]
- ALF1 acts in post-chaperonin tubulin folding pathway [PMID 9885248]
Other statements:
- ALF1 (located in cytoplasm) [PMID 11914276]
- ALF1 (located in nucleus) [PMID 11914276]